cahz (ZFIN:ZDB-GENE-980526-39)
Organism: Danio rerio
Type: Gene Ontology causal activity model

Annotated activities:
- cahz has carbonate dehydratase activity [genetic interaction: PMID 19915126]
- cahz acts causally upstream of or within carbon dioxide transport [mutant phenotype: PMID 19915126]
- cahz acts causally upstream of or within hypotonic salinity response [direct assay: PMID 17299134]